DNA exonuclease Trex1 regulates radiotherapy-induced tumour immunogenicity
DNA exonuclease Trex1 regulates radiotherapy-induced tumour immunogenicity. Claire Vanpouille-Box, et al. Nat Commun. 2017;8:15618. PMC5472757, F9

Left, treatment with a radiation regimen that causes dsDNA accumulation in the cancer cells cytosol without inducing the DNAse Trex1 activates interferon type-I pathway via cGAS/STING. Downstream recruitment of DC and activation of CD8+ T cells is enabled and tumour rejection occurs in synergy with anti-CTLA4 or anti-PD-1 antibody. Right, in tumour treated with a dose of radiation above the threshold for Trex1 induction dsDNA is cleared from the cytosol precluding interferon-β release by the cancer cells. This leads to insufficient DC recruitment and activation and lack of CD8+ T cell activation resulting in absence of local and abscopal tumour regression in combination with immune checkpoint inhibitors.

Possible Homo sapiens genes, matched automatically to the figure's text: TREX1, CGAS, IRF3
